C22963
KEGG compound C22963
Also called: GPI-anchor biosynthesis intermediate 1

## Properties
* Formula: C40H69N3O39P3R(R1)(R2)

## Reactions
* C22963 + H2O <=> C22964 + Unsaturated fatty acid (R13394, EC 3.1.1.-)
* C22971 + H2O <=> C22963 + Ethanolamine phosphate (R13399, EC 3.1.-.-)

## Pathways
* Glycosylphosphatidylinositol (GPI)-anchor biosynthesis (map00563)
* Metabolic pathways (map01100)

## Modules
* GPI-anchor remodeling (M00983)

## Comment
* Generic compound in reaction hierarchy
* R = unsaturated fatty acyl
* R1 = fatty acyl
* R2 = protein
* Same as: G13046

## Cross-references
* PubChem: 503268966
